Organism: Homo sapiens
Source: CollecTRI
Content: signed transcription factor to target gene interactions collected from curated and text-mined resources

Activated targets (1):
- SAG (S-antigen visual arrestin): GOA; PMID 10625658

Targets with no sign in the literature, counted as activated by default (2):
- IFNB1 (interferon beta 1): ExTRI; PMID 23911869
- SEC14L4 (SEC14 like lipid binding 4): ExTRI; PMID 22595886

Transcription factor: RAX (retina and anterior neural fold homeobox)
